RHEA:45236: (25R)-3beta-hydroxy-5-cholesten-26-al + 2 reduced [adrenodoxin] + O2 + H(+) = (25R)-3beta-hydroxy-5-cholestenoate + 2 oxidized [adrenodoxin] + H2O

Participants:
- (25R)-3beta-hydroxy-5-cholesten-26-al [(25R)-3β-hydroxycholest-5-en-26-al]: CHEBI:86096; formula C27H44O2, charge 0; SMILES C[C@H](CCC[C@@H](C)C=O)[C@H]1CC[C@H]2[C@@H]3CC=C4C[C@@H](O)CC[C@]4(C)[C@H]3CC[C@]12C
- O2 [dioxygen]: CHEBI:15379; formula O2, charge 0; SMILES O=O
- H(+) [hydron]: CHEBI:15378; formula H, charge 1; SMILES [H+]
- 2 x reduced [adrenodoxin]: GENERIC:9998; reactive part [2Fe-2S](1+) (CHEBI:33738)
- (25R)-3beta-hydroxy-5-cholestenoate [(25R)-3β-hydroxycholest-5-en-26-oate]: CHEBI:86098; formula C27H43O3, charge -1; SMILES C[C@H](CCC[C@@H](C)[C@H]1CC[C@H]2[C@@H]3CC=C4C[C@@H](O)CC[C@]4(C)[C@H]3CC[C@]12C)C(=O)[O-]
- H2O [water]: CHEBI:15377; formula H2O, charge 0; SMILES O
- 2 x oxidized [adrenodoxin]: GENERIC:9999; reactive part [2Fe-2S](2+) (CHEBI:33737)
Reaction SMILES (left to right): [H]C(=O)[C@H](C)CCC[C@@H](C)[C@@]1([H])CC[C@@]2([H])[C@]3([H])C/C=C4/C[C@@H](O)CC[C@]4(C)[C@@]3([H])CC[C@@]21C.S1[Fe]S[Fe+]1.S1[Fe]S[Fe+]1.O=O.[H+]>>[H][C@@]12C/C=C3/C[C@@H](O)CC[C@]3(C)[C@@]1([H])CC[C@@]1(C)[C@@]2([H])CC[C@]1([H])[C@H](C)CCC[C@@H](C)C(=O)[O-].S1[Fe+]S[Fe+]1.S1[Fe+]S[Fe+]1.[H]O[H]
Status: approved, chemically balanced.

Enzymes curated in Swiss-Prot (4 proteins, 4 organisms):
- Homo sapiens (Human): CYP27A1, Sterol 26-hydroxylase, mitochondrial (Q02318; physiological direction left-to-right; experimental; PMID:12077124, PMID:9660774)
- Mus musculus (Mouse): Cyp27a1, Sterol 26-hydroxylase, mitochondrial (Q9DBG1; physiological direction left-to-right; by similarity)
- Oryctolagus cuniculus (Rabbit): CYP27A1, Sterol 26-hydroxylase, mitochondrial (P17177; physiological direction left-to-right; by similarity)
- Rattus norvegicus (Rat): Cyp27a1, Sterol 26-hydroxylase, mitochondrial (P17178; physiological direction left-to-right; by similarity)

Literature: PMID:9660774
